Regulon: YtrA regulon
Species: Oenococcus oeni PSU-1
Database: RegPrecise 3
Biological process: Hypothetical ABC transporter
Regulator family: GntR/Others
Regulator locus tag: OEOE_1803
Regulog: YtrA - Lactobacillaceae
Regulator type: Transcription factor
Regulation mode: repressor
Size: 4 genes in 1 operons
Method: comparative genomics reconstruction; positions are relative to the first gene's start codon

Regulated operons:
Operon ytrB-OEOE_1804-ytrA-ytrB
  Site: CTGTACTAATTAATATAGTACAC at -45 (score 6.6)
  ytrB (OEOE_1805): Predicted ABC transporter, ATP-binding protein
  OEOE_1804: Predicted ABC transporter, permease protein
  ytrA (OEOE_1803): Predicted transcriptional regulator, GntR family
  ytrB (OEOE_1802): Predicted ABC transporter, ATP-binding protein
